Type: synthetic organic, approved drug

Targets:
1. poly(ADP-ribose) polymerase 1 [PARP1] (inhibitor, inhibition; pIC50 8.3; human; PMID 18800822, 12857389)
2. poly(ADP-ribose) polymerase 2 [PARP2] (inhibitor, inhibition; pIC50 9.0; human; PMID 18800822, 12857389)
3. poly (ADP-ribose) polymerase 3 [PARP3] (inhibitor, inhibition; pKd 8.2; human; PMID 34570508)

Ligand: olaparib